A lipid-related gene of Mus musculus (LIPID MAPS Proteome Database).

EC Number: 2.3.1.26
Catalytic Activity: Acyl-CoA + cholesterol = CoA + cholesterol ester.
Function: Plays a role in lipoprotein assembly and dietary cholesterol absorption. In addition to its acyltransferase activity, it may act as a ligase. May provide cholesteryl esters for lipoprotein secretion from hepatocytes and intestinal mucosa.
Similarity: Belongs to the membrane-bound acyltransferase family. Sterol o-acyltransferase subfamily. {ECO:0000305}.
Subcellular Location: Endoplasmic reticulum membrane; Multi-pass membrane protein {ECO:0000269 PubMed:11071899}.
Subunit: May form homo- or heterodimers. {ECO:0000250}.
KEGG pathways: Steroid biosynthesis
GO function: cholesterol binding (IEA); cholesterol O-acyltransferase activity (IEA); fatty-acyl-CoA binding (IEA); sterol O-acyltransferase activity (IDA)
GO process: cholesterol efflux (IEA); cholesterol esterification (IEA); cholesterol metabolic process (IDA); very-low-density lipoprotein particle assembly (IEA)
GO component: brush border (IEA); endoplasmic reticulum membrane (IEA); integral component of membrane (IEA); membrane (IDA)
Domains: Membrane bound O-acyl transferase, MBOAT; Sterol O-acyltransferase, ACAT/DAG/ARE types

Together, these records describe Soat2, sterol O-acyltransferase 2 (Mus musculus).